Reaction: H2O + Carbobenzoxy-Gly-Gly-Leu <-> Leucine + Carbobenzoxy-Gly-Gly (SABIO-RK)
MetaNetX Reaction: MNXR130656

Bos taurus: carboxypeptidase A (EC 3.4.17.1), CPA1 (P00730). Source: A novel rat carboxypeptidase, CPA2: characterization, molecular cloning, and evolutionary implications on substrate specificity in the carboxypeptidase gene family (PMID 3182871).
  - H2O + Carbobenzoxy-Gly-Gly-Leu => Leucine + Carbobenzoxy-Gly-Gly; tissue pancreas; rate law Michaelis-Menten; pH 7.5, 25 °C; kcat 63.4 ± 2.5 s^-1, kcat/Km(Carbobenzoxy-Gly-Gly-Leu) 5.4e+04 M^-1 s^-1, Km(Carbobenzoxy-Gly-Gly-Leu) 0.00118 ± 9.3e-05 M
Helicoverpa armigera: carboxypeptidase A (EC 3.4.17.1).
  - Carbobenzoxy-Gly-Gly-Leu + H2O => Carbobenzoxy-Gly-Gly + Leucine; rate law Michaelis-Menten; recombinant; pH 8, 25 °C; kcat 49.4 ± 2.8 s^-1, Km(Carbobenzoxy-Gly-Gly-Leu) 0.000746 ± 0.00015 M, kcat/Km(Carbobenzoxy-Gly-Gly-Leu) 6.62e+04 M^-1 s^-1
Homo sapiens: carboxypeptidase A2 (EC 3.4.17.15).
  - H2O + Carbobenzoxy-Gly-Gly-Leu => Leucine + Carbobenzoxy-Gly-Gly; rate law Michaelis-Menten; recombinant; pH 7.5, 25 °C; kcat/Km(Carbobenzoxy-Gly-Gly-Leu) 0.3 M^-1 s^-1, kcat 11.8 ± 1.1 s^-1, Km(Carbobenzoxy-Gly-Gly-Leu) 0.0053 ± 0.0014 M
  - H2O + Carbobenzoxy-Gly-Gly-Leu => Carbobenzoxy-Gly-Gly + Leucine; rate law Michaelis-Menten; recombinant; pH 8, 25 °C; Km(Carbobenzoxy-Gly-Gly-Leu) 0.0053 ± 0.0014 M, kcat/Km(Carbobenzoxy-Gly-Gly-Leu) 3000 M^-1 s^-1, kcat 11.8 ± 1.1 s^-1
Rattus norvegicus: carboxypeptidase A (EC 3.4.17.1).
  - Carbobenzoxy-Gly-Gly-Leu + H2O => Leucine + Carbobenzoxy-Gly-Gly; rate law Michaelis-Menten; pH 7.5, 25 °C; kcat/Km(Carbobenzoxy-Gly-Gly-Leu) 2.7e+05 M^-1 s^-1, Km(Carbobenzoxy-Gly-Gly-Leu) 0.00074 ± 4.3e-05 M, kcat 199 ± 5 s^-1
Rattus norvegicus: carboxypeptidase A2 (EC 3.4.17.15).
  - H2O + Carbobenzoxy-Gly-Gly-Leu => Leucine + Carbobenzoxy-Gly-Gly; rate law Michaelis-Menten; pH 7.5, 25 °C; kcat 14 ± 2.2 s^-1, Km(Carbobenzoxy-Gly-Gly-Leu) 0.00653 ± 0.0015 M, kcat/Km(Carbobenzoxy-Gly-Gly-Leu) 2000 M^-1 s^-1
Also curated for: Helicoverpa armigera EC 3.4.17.1 carboxypeptidase A (PMID 12846836); Rattus norvegicus EC 3.4.17.1 carboxypeptidase A (PMID 3182871); Homo sapiens EC 3.4.17.15 carboxypeptidase A2 (PMID 12846836); Homo sapiens EC 3.4.17.15 carboxypeptidase A2 (PMID 9450539); Rattus norvegicus EC 3.4.17.15 carboxypeptidase A2 (PMID 3182871).